Possible Homo sapiens genes, matched automatically to the figure's text: HLA-C, ADM, YME1L1, RIGI, IFIH1

Caption: Cell intrinsic recognition. Dendritic cells directly infected by viruses recognize pathogen-associated molecular patterns(PAMPs) (blue) within the cytosol via RIG-I like receptors (RLRs). Cytosolic viral proteins (red) are processed and presented on MHC class I (via the conventional ER pathway) or major histocompatability complex (MHC) class II (via autophagy). RLR signaling leads to the induction of costimulatory molecules and cytokines necessary for activation and differentiation of T lymphocytes. How the origin of antigen is established in this case is unclear. In the case of MHC class I pathway, this may depend on the abundance of viral antigens. In the case of MHC class II pathway, it may depend on targeting of viral antigens by the autophagy machinery.
Paper: Regulation of adaptive immunity by the innate immune system. Akiko Iwasaki, et al. Science. ;327(5963):291-295. PMC3645875, F2
Pathway figure: Cell intrinsic recognition
